MNXR181278: alcohol dehydrogenase [NAD(P)+]

Reaction: (-)-borneol (MNXM1371485) + NADP(+) (MNXM5) = (R)-(+)-citronellal (MNXM5387) + NADPH (MNXM738702)
Not balanced or not checked.
Compounds:
- (-)-borneol (MNXM1371485; metacycM:CPD-1908), C10H18O, charge 0, SMILES CC1(C)[C@H]2CC[C@]1(C)C(O)C2
- NADP(+) (MNXM5; chebi:58349), C21H25N7O17P3, charge -3, SMILES NC(=O)C1=CC=C[N+]([C@@H]2O[C@H](COP(=O)([O-])OP(=O)([O-])OC[C@H]3O[C@@H](N4C=NC5=C4N=CN=C5N)[C@H](OP(=O)([O-])[O-])[C@@H]3O)[C@@H](O)[C@H]2O)=C1
- (R)-(+)-citronellal (MNXM5387; chebi:299), C10H18O, charge 0, SMILES CC(C)=CCC[C@@H](C)CC=O
- NADPH (MNXM738702; chebi:57783), C21H26N7O17P3, charge -4, SMILES NC(=O)C1=CN([C@@H]2O[C@H](COP(=O)([O-])OP(=O)([O-])OC[C@H]3O[C@@H](N4C=NC5=C4N=CN=C5N)[C@H](OP(=O)([O-])[O-])[C@@H]3O)[C@@H](O)[C@H]2O)C=CC1
EC numbers: 1.1.1.71 (alcohol dehydrogenase [NAD(P)(+)])

The same reaction in each source database:
- ModelSEED rxn35943 (alcohol dehydrogenase [NAD(P)+]; ALCOHOL-DEHYDROGENASE-NADP+-RXN.c.metaexp.CPD-12885_CPD-1908_NADP_NADPH; alcohol dehydrogenase [NAD(P)]; alcohol:NAD(P)+ oxidoreductase; aldehyde reductase (NADPH/NADH); retinal reductase): NADP + H+ + (-)-Borneol = NADPH + (R)-(+)-Citronellal
